Organism: Nitrosospira multiformis (strain ATCC 25196 / NCIMB 11849 / C 71)

Sub-pathway: UDP from UMP (UMPK route)
Step 1 of 1: Uridylate kinase, gene pyrH (Nmul_A0659), UniProt Q2YBA5, EC 2.7.4.22
  UMP + ATP = UDP + ADP [RHEA:24400]
  Regulation: Inhibited by UTP.
  Location: Cytoplasm
  Evidence for the pathway: by sequence model

Sub-pathway: CTP from UDP
Step 2 of 2: CTP synthase, gene pyrG (Nmul_A1227), UniProt Q2Y9P1, EC 6.3.4.2
  UTP + L-glutamine + ATP + H2O = CTP + L-glutamate + ADP + phosphate + 2 H(+) [RHEA:26426]
  L-glutamine + H2O = L-glutamate + NH4(+) [RHEA:15889]
  UTP + NH4(+) + ATP = CTP + ADP + phosphate + 2 H(+) [RHEA:16597]
  Regulation: Allosterically activated by GTP, when glutamine is the substrate; GTP has no effect on the reaction when ammonia is the substrate. The allosteric effector GTP functions by stabilizing the protein conformation that binds the tetrahedral intermediate(s) formed during glutamine hydrolysis. Inhibited by the product CTP, via allosteric rather than competitive inhibition.
  Evidence for the pathway: by sequence model

Pathway: CTP biosynthesis via de novo pathway (pyrimidine metabolism) in Nitrosospira multiformis (strain ATCC 25196 / NCIMB 11849 / C 71).
